Adenosine Triphosphate
Ovis aries, Comparative Toxicogenomics Database, MeSH D000255

Effects on cell and tissue processes:
- 4-phenylbutyric acid inhibits the reaction [[bisphenol A affects ATP metabolic process] which results in decreased abundance of Adenosine Triphosphate], in Trophoblasts, Cells, Cultured, Mitochondria (PMID 37691111)
- [bisphenol A affects ATP metabolic process] which results in decreased abundance of Adenosine Triphosphate, in Placenta, Mitochondria (PMID 36841186, 37691111)
- [bisphenol A affects ATP metabolic process] which results in decreased abundance of Adenosine Triphosphate, in Trophoblasts, Cells, Cultured, Mitochondria (PMID 36841186, 37691111)
- Chloroquine promotes the reaction [[bisphenol A affects ATP metabolic process] which results in decreased abundance of Adenosine Triphosphate], in Trophoblasts, Cells, Cultured, Mitochondria (PMID 36841186)
- Sirolimus inhibits the reaction [[bisphenol A affects ATP metabolic process] which results in decreased abundance of Adenosine Triphosphate], in Trophoblasts, Cells, Cultured, Mitochondria (PMID 36841186)
- Tunicamycin promotes the reaction [[bisphenol A affects ATP metabolic process] which results in decreased abundance of Adenosine Triphosphate], in Trophoblasts, Cells, Cultured, Mitochondria (PMID 37691111)
